Reaction catalysed:
- Release of an unsubstituted, C-terminal glutamyl residue, typically from Ac-Asp-Glu or folylpoly-gamma-glutamates
Rhea reactions: N-acetyl-L-aspartyl-L-glutamate + H2O = N-acetyl-L-aspartate + L-glutamate (RHEA:68356)
Cofactors recorded on its proteins: Zn(2+) (13)

Swiss-Prot proteins (13 in 10 organisms):
- Arabidopsis thaliana (Mouse-ear cress): AMP1 (Q9M1S8), LAMP1 (Q7Y228)
- Caenorhabditis briggsae: gcp-2.1 (Q5WN23)
- Caenorhabditis elegans: gcp-2.1 (P91406)
- Homo sapiens (Human): FOLH1 (Q04609), NAALAD2 (Q9Y3Q0)
- Mus musculus (Mouse): Folh1 (O35409), Naalad2 (Q9CZR2)
- Oryza sativa subsp. japonica (Rice): PLA3 (Q852M4)
- Rattus norvegicus (Rat): Folh1 (P70627)
- Sus scrofa (Pig): FOLH1 (O77564)
- Trichophyton mentagrophytes (strain ATCC MYA-4681 / CBS 112371) (Arthroderma benhamiae): ARB_02390 (D4B1R0)
- Zea mays (Maize): VP8 (A0A1D6L709)

This is EC 3.4.17.21, glutamate carboxypeptidase II.
Other names: folate hydrolase; NAALADase; N-acetylated-gamma-linked-acidic dipeptidase; pteroylpoly-gamma-glutamate carboxypeptidase
Class: Hydrolases (EC 3.-.-.-) > Acting on peptide bonds (peptidases) (EC 3.4.-.-) > Metallocarboxypeptidases (EC 3.4.17.-)
Comments:
- Hydrolyzes alpha-peptide bonds in Ac-Asp-Glu, Asp-Glu, and Glu-Glu, but also gamma-glutamyl bonds in gamma-Glu-Glu and folylpoly-gamma-glutamates.
- With folylpoly-gamma-glutamates, shows processive carboxypeptidase activity to produce pteroylmonoglutamate.
- Does not hydrolyze Ac-beta-Asp-Glu.
- Inhibited by quisqualic acid, Ac-beta-Asp-Glu, and 2-phosphonomethyl-pentanedioate.
- The release of C-terminal glutamate from folylpoly-gamma-glutamates is also catalyzed by EC 3.4.17.11 and EC 3.4.19.9.
- Belongs to peptidase family M28.
- Formerly EC 3.4.19.8.
